Possible Homo sapiens genes, matched automatically to the figure's text: APC, IL18, IL12A, IL12B

Caption: Common disease states that trigger autoreactive iNKT-cell activation include IRIs and metabolic diseases such as nonalcoholic fatty liver disease or obesity-associated inflammation. Several pathways may lead to activation and functional changes in iNKT cells in response to these stressors. First, APCs may sense stress directly and respond, for example, via the ER-stress-response pathway, to present self-lipid antigens and/or produce cytokines including IL-12 and -18. Each can trigger iNKT-cell activation. Second, the altered environment of stressed tissues may affect iNKT-cell subset composition indirectly, by sensing and responding to molecules that re released following tissue damage. IL-33 and high-mobility group box 1 are two examples of such stress-associated molecules that can modulate the iNKT-cell response. Third, metabolic stress signaling pathways can shape iNKT-cell subset differentiation and polarization directly, as has been widely demonstrated for HIF pathway genes, autophagy, and unfolded protein response.
Paper: Metabolic Triggers of Invariant Natural Killer T-Cell Activation during Sterile Autoinflammatory Disease. Thomas Riffelmacher, et al. Crit Rev Immunol. ;40(5):367-378. PMC7116673, F1
Pathway figure: Metabolic Triggers of Invariant Natural Killer T-Cell Activation during Sterile Autoinflammatory Disease
